EC 1.13.12.14: chlorophyllide-a oxygenase (BRENDA)
Class: Oxidoreductases > Acting on single donors with incorporation of molecular oxygen (oxygenases) > With incorporation of one atom of oxygen (internal monooxygenases or internal mixed-function oxidases)
transferred to EC 1.14.13.122